GTP cyclohydrolase

Organism: Homo sapiens
Cofactors: Zinc

Reactions catalysed
Formamidopyrimidine nucleoside triphosphate + Water => 2,5-Diaminopyrimidine nucleoside triphosphate  + Formic acid
2,5-Diaminopyrimidine nucleoside triphosphate  => 2,5-Diamino-6-(5'-triphosphoryl-3',4'-trihydroxy-2'-oxopentyl)-amino-4-oxopyrimidine
Guanosine triphosphate + Water => Formamidopyrimidine nucleoside triphosphate + Formic acid
2,5-Diamino-6-(5'-triphosphoryl-3',4'-trihydroxy-2'-oxopentyl)-amino-4-oxopyrimidine => Dihydroneopterin triphosphate + Water

Subunits
GTP cyclohydrolase 1 (GCH1, UniProt P30793), 10 copies, EC 3.5.4.16. Positively regulates nitric oxide synthesis in umbilical vein endothelial cells (HUVECs). May be involved in dopamine synthesis. May modify pain sensitivity and persistence. Isoform GCH-1 is the functional enzyme, the potential function of the enzymatically inactive isoforms remains unknown.
GTP cyclohydrolase 1 feedback regulatory protein (GCHFR, UniProt P30047), 10 copies. Mediates tetrahydrobiopterin inhibition of GTP cyclohydrolase 1. This inhibition is reversed by L-phenylalanine